GNGT2 (guanine nucleotide binding protein (G protein), gamma transducing activity polypeptide 2)
Signalling relations curated in SPIKE. Organism: Homo sapiens.

Member of: G-gamma proteins (family)